Possible Homo sapiens genes, matched automatically to the figure's text: TGFB1, ZHX2, ARAF, BRAF, RAF1, MAP2K7, MAP2K1, MAP2K2, EPHB2, MAPK1, MAPK3, ACTA1, ACTA2, ACTB, ACTC1, ACTG1, ACTG2, SFN, REXO2

Caption: The illustrations such as receptors, plasma membrane, and cell migration and invasion were obtained from Smart Servier Medical Art (https://smart.servier.com/).
Paper: Sulforaphane suppresses metastasis of triple-negative breast cancer cells by targeting the RAF/MEK/ERK pathway. Ying Zhang, et al. NPJ Breast Cancer. 2022;8:40. PMC8948359, F9
Pathway figure: Schematic diagram showing SFN suppresses migration and invasion of breast cancer by targeting the TGFB1-induced RAF/MEK/ERK pathway to reduce actin stress fiber formation
